MNXR133152: cystathionine gamma-synthase

Reaction: pyruvate + succinate + NH4(+) = O-succinyl-L-homoserine
Not balanced or not checked.
EC numbers: 2.5.1.48 (cystathionine gamma-synthase)

The same reaction in each source database:
- SABIO-RK 7048: O-Succinyl-L-homoserine = Pyruvate + NH3 + Succinate
